MNXR174152: UDP-D-xylose:core protein xylosyltransferase

Reaction: UDP + 2 H(+) + O(3)-(beta-D-xylosyl)-L-serine residue = UDP-alpha-D-xylose + Core-Protein-L-Serine
Mass and charge balanced.
EC numbers: 2.4.2.26 (protein xylosyltransferase)

The same reaction in each source database:
- ModelSEED rxn17619 (UDP-D-xylose:core protein xylosyltransferase; 2.4.2.26-RXN.c; UDP-D-xylose:core protein beta-D-xylosyltransferase; UDP-D-xylose:protein beta-D-xylosyltransferase; UDP-D-xylose:proteoglycan core protein beta-D-xylosyltransferase; UDP-xylose-core protein beta-D-xylosyltransferase; protein xylosyltransferase; uridine diphosphoxylose-core protein beta-xylosyltransferase; uridine diphosphoxylose-protein xylosyltransferase): UDP-xylose + Core-Protein-L-Serine = UDP + Core-Protein-L-Ser-Xyl
- ModelSEED rxn17620 (UDP-D-xylose:core protein xylosyltransferase; 2.4.2.26-RXN.r; UDP-D-xylose:core protein beta-D-xylosyltransferase; UDP-D-xylose:protein beta-D-xylosyltransferase; UDP-D-xylose:proteoglycan core protein beta-D-xylosyltransferase; UDP-xylose-core protein beta-D-xylosyltransferase; protein xylosyltransferase; uridine diphosphoxylose-core protein beta-xylosyltransferase; uridine diphosphoxylose-protein xylosyltransferase): UDP-xylose + Core-Protein-L-Serine = UDP + Core-Protein-L-Ser-Xyl
